# pentatricopeptide repeat domain-containing protein 3 (small subunit ribosomal protein S39)
KEGG ortholog K17659
Symbol: PTCD3, MRPS39

Pathways
  Ribosome (map03010)

Diseases
  Combined oxidative phosphorylation deficiency (H00891)

Functional classification
  KEGG Orthology (KO) > Brite Hierarchies > Protein families: genetic information processing > Mitochondrial biogenesis
  Mitochondrial biogenesis > Mitochondrial DNA transcription, translation, and replication factors > Mitochondrial transcription and translation factors > Other mitochondrial DNA transcription and translation factors

Genes in model organisms
  Homo sapiens (human): PTCD3
  Mus musculus (house mouse): Ptcd3
  Drosophila melanogaster (fruit fly): CG4679
  Caenorhabditis elegans (nematode): let-630
  Rattus norvegicus (rat): Ptcd3
  Danio rerio (zebrafish): ptcd3

Cross-references
  GO: 0043024

References
  Davies SM et al. Pentatricopeptide repeat domain protein 3 associates with the mitochondrial small ribosomal subunit and regulates translation. FEBS Lett 583:1853-8 (2009) PMID:19427859
